G alpha (s) signalling events

Organism: Homo sapiens
Source: Reactome R-HSA-418555

The general function of the G alpha (s) subunit (Gs) is to activate adenylate cyclase (Tesmer et al. 1997), which in turn produces cAMP, leading to the activation of cAMP-dependent protein kinases (often referred to collectively as Protein Kinase A). The signal from the ligand-stimulated GPCR is amplified because the receptor can activate several Gs heterotrimers before it is inactivated. Another downstream effector of G alpha (s) is the protein tyrosine kinase c-Src (Ma et al. 2000).
PMID: 9417641, 11007482, 12036966

Parent pathway: GPCR downstream signalling
Contains the pathways:
- GPER1 signaling

Steps, following the curated links (steps without a link are placed after those that make their inputs):

Step 1. Liganded Gs-activating GPCRs bind inactive heterotrimeric Gs
Reaction: Heterotrimeric G-protein Gs (inactive) + Ligand:GPCR complexes that activate Gs -> Ligand:GPCR complexes that activate Gs:Heterotrimeric G-protein Gs (inactive)
Location: plasma membrane
The role of the guanine nucleotide-binding protein G alpha-s subunit (G alpha-s) (Kozasa T et al, 1988) is to activate adenylate cyclase, which, in turn, produces cAMP, which, in turn, activates cAMP-dependent protein kinase.
Where:
  Heterotrimeric G-protein Gs (inactive) = complex of G alpha (s):GDP, G-protein beta-gamma complex
  G alpha (s):GDP = complex of GNAS, GDP
  GNAS = any of GNAS2, GNAS1
  G-protein beta-gamma complex = complex of G-protein gamma subunit, GNB
  G-protein gamma subunit = any of GNG2, GNG3, GNG4, GNG5, GNG7, GNG8, GNGT2, GNG10, GNG11, GNG12, GNG13, GNGT1
  GNB = any of GNB1, GNB2, GNB3, GNB4, GNB5
  Ligand:GPCR complexes that activate Gs = any of ADRB1:ADR,NAd, ADRB2:ADR,NAd, ADRB3:ADR,NAd, DRD1,5:DA, HRH2:histamine, HTR4,6,7:5HT, Trace amine-associated receptor:PEA, FSHR:Follitropin, LH receptor:LH, TSHR:Thyrotropin, AVPR2:AVP(20-28), CGRP1 receptor:CGRP, PTGIR:PGI2, ADORA2A,B:Ade-Rib, CALCR:CALCA(83-119), AMY1-3:IAPP(34-70), Adrenomedullin receptor:AM/AM2, CRHR1,CRHR2:CRH, GIPR:GIP(52-93), Glucagon:GCGR, GLP-1:GLP-1R, GLPR2:GLP2, GHRH receptor:GHRH, VIP receptor:VIP, ADCYAP1R1:ADCYAP1 peptides, SCTR:SCT, PTH1R,PTH2R:PTH1R,PTH2R ligands, POMC(138-176):MC2R, MSH:Melanocortin receptors, P2RY11 :ATP, PTGDR:PGD2, PTGER2,PTGER4:PGE2, NPSR1:NPS, RXFP1:Relaxin-2,Relaxin-3, RXFP2:RXFP2 ligands, GPBAR1: Bile acids, Constitutively active orphan GPCRs, GPR39:Zn2+
  ADRB1:ADR,NAd = complex of ADRB1, ADR, NAd
  ADR, NAd = any of ADR, NAd
  ADR = (R)-adrenaline(1+)
  NAd = (R)-noradrenaline(1+)
  ADRB2:ADR,NAd = complex of ADRB2, ADR, NAd
  ADRB3:ADR,NAd = complex of ADRB3, ADR, NAd
  DRD1,5:DA = complex of DRD1,5, DA
  DRD1,5 = any of DRD1, DRD5
  DA = dopaminium(1+)
  HRH2:histamine = complex of Hist, HRH2
  Hist = histaminium
  HTR4,6,7:5HT = complex of HTR4,6,7, 5HT
  HTR4,6,7 = any of HTR4, HTR6, HTR7
  5HT = serotonin(1+)
  Trace amine-associated receptor:PEA = complex of PEA, Trace amine-associated receptor
  PEA = 2-phenylethylamine
  Trace amine-associated receptor = any of TAAR1, TAAR2, TAAR3 (TAAR3P), TAAR5, TAAR6, TAAR8, TAAR9
  FSHR:Follitropin = complex of Follitropin, FSHR
  Follitropin = complex of FSHB, CGA {glycosylated residue at 76, glycosylated residue at 102}
  LH receptor:LH = complex of LHCGR, glyco-Lutropin
  glyco-Lutropin = complex of LHB {glycosylated residue at 50}, CGA {glycosylated residue at 76, glycosylated residue at 102}
  TSHR:Thyrotropin = complex of Thyrotropin, Thyrostimulin, TSHR
  Thyrotropin, Thyrostimulin = any of TSH, GPHA2:GPHB5
  TSH = complex of TSHB, CGA {glycosylated residue at 76, glycosylated residue at 102}
  GPHA2:GPHB5 = complex of GPHB5, GPHA2
  AVPR2:AVP(20-28) = complex of AVPR2, AVP(20-28)
  CGRP1 receptor:CGRP = complex of CGRP receptor, CGRP ligands
  CGRP receptor = complex of CALCRL, RAMP1
  CGRP ligands = any of CALCA(83-119), CALCB(82-118)
  PTGIR:PGI2 = complex of PTGIR, PGI2
  PGI2 = prostaglandin I2(1-)
  ADORA2A,B:Ade-Rib = complex of Ade-Rib, ADORA2A,B
  Ade-Rib = adenosine
  ADORA2A,B = any of ADORA2B, ADORA2A
  CALCR:CALCA(83-119) = complex of CALCR, CALCA(85-116)
  AMY1-3:IAPP(34-70) = complex of IAPP(34-70), AMY1-3
  AMY1-3 = any of AMY1 receptor, AMY2 receptor, AMY3 receptor
  AMY1 receptor = complex of CALCR, RAMP1
  AMY2 receptor = complex of RAMP2, CALCR
  AMY3 receptor = complex of CALCR, RAMP3
  Adrenomedullin receptor:AM/AM2 = complex of ADM,ADM2, Adrenomedullin receptor
  ADM,ADM2 = any of ADM(95-146), ADM2(101-147)
  Adrenomedullin receptor = any of CALCRL:RAMP2, CALCRL:RAMP3
  CALCRL:RAMP2 = complex of CALCRL, RAMP2
  CALCRL:RAMP3 = complex of CALCRL, RAMP3
  CRHR1,CRHR2:CRH = complex of CRH, CRHR1, CRHR2
  CRHR1, CRHR2 = any of CRHR1, CRHR2
  GIPR:GIP(52-93) = complex of GIP(52-93), GIPR
  Glucagon:GCGR = complex of GCGR, GCG(53-81)
  GLP-1:GLP-1R = complex of mature GLP1, GLP1R
  mature GLP1 = any of ArgN-GCG(98-127), GCG(98-128)
  ArgN-GCG(98-127): with L-arginine amide at 127
  GLPR2:GLP2 = complex of GCG(146-178), GLP2R
  GHRH receptor:GHRH = complex of GHRHR, GHRH
  VIP receptor:VIP = complex of VIP(125-152), VIPR1,VIPR2
  VIPR1,VIPR2 = any of VIPR1, VIPR2
  ADCYAP1R1:ADCYAP1 peptides = complex of ADCYAP1R1, PACAP peptides
  PACAP peptides = any of ADCYAP1(82-129), ADCYAP1(132-158), ADCYAP1(132-169)
  SCTR:SCT = complex of SCTR, SCT
  PTH1R,PTH2R:PTH1R,PTH2R ligands = complex of PTH1R,PTH2R, PTH1R,PTH2R ligands
  PTH1R,PTH2R = any of PTH2R, PTH1R
  PTH1R,PTH2R ligands = any of PTH, PTHLH, PTH2(62-100)
  POMC(138-176):MC2R = complex of POMC(138-176), MC2R
  MSH:Melanocortin receptors = complex of Melanocortin receptors, Melanocyte stimulating hormone
  Melanocortin receptors = any of MC1R, MC3R(1-323), MC4R, MC5R
  Melanocyte stimulating hormone = any of POMC(138-150), POMC(217-234), POMC(77-87)
  P2RY11 :ATP = complex of P2Y purinoceptor 11 (P2RY11), ATP
  PTGDR:PGD2 = complex of PTGDR, PGD2
  PGD2 = prostaglandin D2(1-)
  PTGER2,PTGER4:PGE2 = complex of PGE2, PTGER2,PTGER4
  PGE2 = prostaglandin E2(1-)
  PTGER2,PTGER4 = any of PTGER2, PTGER4
  NPSR1:NPS = complex of NPS, NPSR1
  RXFP1:Relaxin-2,Relaxin-3 = complex of RXFP1, Relaxin-2, Relaxin-3
  Relaxin-2, Relaxin-3 = any of Relaxin-2, Relaxin-3
  Relaxin-2 = complex of RLN2(25-53), RLN2(162-185)
  Relaxin-3 = complex of RLN3(26-52), RLN3(119-142)
  RXFP2:RXFP2 ligands = complex of RXFP2 ligands, RXFP2
  RXFP2 ligands = any of Relaxin-2, Insulin-like peptide 3
  Insulin-like peptide 3 = complex of INSL3(21-55), INSL3(106-131)
  GPBAR1: Bile acids = complex of Bile acids, GPBAR1
  Bile acids = any of DCA, LCHA, CDCA, CCA
  DCA = deoxycholate
  LCHA = lithocholate
  CDCA = chenodeoxycholate
  CCA = cholate
  Constitutively active orphan GPCRs = any of GPR15, GPR20, GPR25, GPR27, GPR32, GPR45, GPR83, GPR84, GPR150, GPR176
  GPR39:Zn2+ = complex of GPR39, Zn2+
  Ligand:GPCR complexes that activate Gs:Heterotrimeric G-protein Gs (inactive) = complex of Heterotrimeric G-protein Gs (inactive), Ligand:GPCR complexes that activate Gs
PMID: 12036966
Follows, from another pathway: IP receptor can bind prostacyclin (in Prostacyclin signalling through prostacyclin receptor); AVP(20-28) binds AVPR2 (in Vasopressin regulates renal water homeostasis via Aquaporins); GLP1R binds GLP1 (in Glucagon-like Peptide-1 (GLP1) regulates insulin secretion); Glucagon binds to Glucagon receptor (in Glucagon signaling in metabolic regulation); ADORA2A,B bind Ade-Rib (in Surfactant metabolism); Neuropeptide S receptor binds neuropeptide S (in Peptide ligand-binding receptors); Relaxin receptor 1 binds relaxin 2 and 3 (in Relaxin receptors); Relaxin receptor 2 binds relaxin 2 and INSL3 (in Relaxin receptors); ADRB1 bind ADR,NAd (in Adrenoceptors); DRD1,5 bind DA (in Dopamine receptors); HRH2 binds hist (in Histamine receptors); 5-HT4, 6 and 7 receptors can bind serotonin (in Serotonin receptors); Trace amine-associated receptors can bind trace amines (in Amine ligand-binding receptors); Follicle-stimulating hormone receptor can bind FSH (in Hormone ligand-binding receptors); Luteinizing hormone receptor can bind LH (in Hormone ligand-binding receptors); TSHR binds TSH/Thyrostimulin (in Hormone ligand-binding receptors); G-protein coupled bile acid receptor binds lithocholic acid (in Class A/1 (Rhodopsin-like receptors)); Zinc is an agonist of GPR39 (in Class A/1 (Rhodopsin-like receptors)); CALCA(83-119) binds CALCR (in Calcitonin-like ligand receptors); AMY1-3 bind IAPP(34-70) (in Calcitonin-like ligand receptors); CGRP receptor can bind calcitonin gene-related peptides (in Calcitonin-like ligand receptors); The adrenomedullin receptor can bind adrenomedullin and intermedin (in Calcitonin-like ligand receptors); CRHR1,CRHR2-1 binds CRH,UCN (in Class B/2 (Secretin family receptors)); GIP receptor binds gastric inhibitory peptide (in Glucagon-type ligand receptors); Glucagon-like receptor 2 binds GLP2 (in Glucagon-type ligand receptors); GHRH receptor binds GHRH (in Glucagon-type ligand receptors); VIP receptors bind VIP (in Glucagon-type ligand receptors); The PACAP receptor binds PACAP (in Glucagon-type ligand receptors); Secretin receptor binds secretin (in Glucagon-type ligand receptors); Parathyroid hormone receptor can bind parathyroid hormone (in Class B/2 (Secretin family receptors))
Leads to: step 2
Leads on, in another pathway, to: ADORA2B (in Ade-Rib:ADORA2B:Heterotrimeric G-protein Gs) exchanges GDP for GTP on Gs (in ADORA2B mediated anti-inflammatory cytokines production)

Step 2. Liganded Gs-activating GPCR acts as a GEF for Gs
Reaction: GTP [cytosol] + Ligand:GPCR complexes that activate Gs:Heterotrimeric G-protein Gs (inactive) [plasma membrane] -> GDP [cytosol] + GPCR:ligand complexes that act on Gs:Heterotrimeric G-protein Gs (active) [plasma membrane]
Catalyst: Ade-Rib:ADORA2B:Heterotrimeric G-protein Gs:GDP [plasma membrane], guanyl-nucleotide exchange factor activity (active unit: ADORA2B:Ade-Rib)
The liganded receptor undergoes a conformational change, generating a signal that is propagated in a manner that is not completely understood to the G-protein. This stimulates the exchange of GDP for GTP in the G-protein alpha subunit, activating the G-protein.
This event is negatively regulated by some Activators of G protein signaling (AGS) proteins, a class of proteins identified in yeast functional screens for proteins able to activate G protein signaling in the absence of a G protein–coupled receptor (GPCR) (Cismowski et al. 1999, Takesono et al. 1999). AGS proteins contain G protein regulatory (GPR) motifs (also referred to as the GoLoco motif) that bind and stabilize the Galpha subunit in its GDP-bound conformation (Mochizuki et al. 1996, Peterson et al. 2000, Cao et al. 2004, Blumer & Lanier 2014). Some RGS proteins similarly bind to Galpha preventing the exchange of GDP for GTP (Soundararajan et al. 2008).
Where:
  GPCR:ligand complexes that act on Gs:Heterotrimeric G-protein Gs (active) = complex of Heterotrimeric G-protein Gs (active), Ligand:GPCR complexes that activate Gs
  Heterotrimeric G-protein Gs (active) = complex of Gs:GTP, G-protein beta-gamma complex
  Gs:GTP = complex of GTP, GNAS
  Ade-Rib:ADORA2B:Heterotrimeric G-protein Gs:GDP = complex of Heterotrimeric G-protein Gs (inactive), ADORA2B:Ade-Rib
  ADORA2B:Ade-Rib = complex of Ade-Rib, ADORA2B
PMID: 12860983, 12106601, 15096500, 10969064, 12860470, 9651336, 3127824, 10559191, 11024022, 3113327, 3086311, 2553705, 24302560, 18434541, 9032437, 10471929, 8973305
Leads to: step 3

Step 3. The Ligand:GPCR:Gs complex dissociates
Reaction: GPCR:ligand complexes that act on Gs:Heterotrimeric G-protein Gs (active) [plasma membrane] -> GPCRs that activate Gs [plasma membrane] + Gs:GTP [plasma membrane] + Ligands of GPCRs that activate Gs [extracellular region] + G-protein beta-gamma complex [plasma membrane]
The classical view of G-protein signalling is that the G-protein alpha subunit dissociates from the beta:gamma dimer. Activated G alpha (s) and the beta:gamma dimer then participate in separate signaling cascades. Although G protein dissociation has been contested (e.g. Bassi et al. 1996), recent in vivo experiments have demonstrated that dissociation does occur, though possibly not to completion (Lambert 2008).
Where:
  GPCRs that activate Gs = any of ADRB1, ADRB2, ADRB3, DRD1,5, HRH2, HTR4,6,7, Trace amine-associated receptor, FSHR, LHCGR, TSHR, AVPR2, PTGIR, ADORA2A,B, CALCR, AMY1-3, CGRP receptor, Adrenomedullin receptor, CRHR1, CRHR2, GIPR, GLP1R, GLP2R, GHRHR, VIPR1,VIPR2, ADCYAP1R1, SCTR, PTH1R,PTH2R, MC2R, Melanocortin receptors, P2Y purinoceptor 11 (P2RY11), PTGDR, PTGER2,PTGER4, NPSR1, RXFP1, RXFP2, GPBAR1, Constitutively active orphan GPCRs, GPR39, CYSLTR2
  Ligands of GPCRs that activate Gs = any of ADR, NAd, DA, Hist, 5HT, PEA, Follitropin, glyco-Lutropin, TSH, GPHA2:GPHB5, AVP(20-28), PGI2, Ade-Rib, CALCA(85-116), IAPP(34-70), CGRP ligands, ADM,ADM2, CRH, GIP(52-93), GCG(53-81), mature GLP1, GCG(146-178), GHRH, VIP(125-152), PACAP peptides, SCT, PTH1R,PTH2R ligands, POMC(138-176), Melanocyte stimulating hormone, ATP, PGD2, PGE2, NPS, Relaxin-2, Relaxin-3, RXFP2 ligands, Bile acids, Zn2+
PMID: 8736705, 18577758
Leads to: step 7, step 13, step 4
Leads on, in another pathway, to: PAK1:ARHGEF6 complex binds G-protein beta-gamma complex (in G beta:gamma signalling through CDC42); G beta-gamma complex and PIP3 recruit BTK to membrane (in G beta:gamma signalling through BTK); Gbeta:gamma activation of PLC beta (in G beta:gamma signalling through PLC beta); Gbeta:gamma recruits PI3K gamma (in G beta:gamma signalling through PI3Kgamma)

Step 4. G protein alpha (s):GTP binds SRC
Reaction: SRC [cytosol] + Gs:GTP [plasma membrane] -> G alpha (s):GTP:SRC [plasma membrane]
G-Protein Coupled Receptors (GPCR) sense extracellular signals and activate different Guanine nucleotide binding proteins. Upon activation, the Guanine nucleotide-binding protein G(s) subunit alpha (GNAS) can bind directly to proto-oncogene tyrosine-protein kinase Src (SRC) in vitro and in vivo. This binding results in autophosphorylation of SRC and subsequently its activation. Physiologically, the SRC family have implications in cell growth and cancer.
Where:
  G alpha (s):GTP:SRC = complex of SRC, Gs:GTP
PMID: 11007482
Leads to: step 5

Step 5. G alpha (s):GTP:SRC catalyzes SRC to p-Y419-SRC
Reaction: G alpha (s):GTP:SRC [plasma membrane] + ATP [cytosol] -> ADP [cytosol] + G alpha (s):GTP:p-Y419-SRC [plasma membrane]
Catalyst: G alpha (s):GTP:SRC [plasma membrane], protein tyrosine kinase activity (active unit: Gs:GTP) (EC 2.7.10.2)
G-Protein Coupled Receptors sense extracellular signals and activate different Guanine nucleotide binding proteins. Upon activation, the alpha subunit of the G protein (GNAS) can directly bind to SRC. In the presence of active GNAS, SRC can autophosphorylate the 419-tyrosine residue, which leads to the subsequent activation of SRC. Physiologically, the SRC family have implications in cell growth and cancer. GNAS increases SRC enzymatic activity by decreasing Km and not affecting Vm.
Where:
  G alpha (s):GTP:p-Y419-SRC = complex of p-Y419-SRC(1-536) {O4'-phospho-L-tyrosine at 417}, Gs:GTP
PMID: 11007482
Leads to: step 6

Step 6. G alpha (s):GTP:SRC dissociates
Reaction: G alpha (s):GTP:p-Y419-SRC [plasma membrane] -> p-Y419-SRC(1-536) {O4'-phospho-L-tyrosine at 417} [cytosol] + Gs:GTP [plasma membrane]
Upon autophosphorylation, SRC dissociates from GNAS and is subsequently activated. GNAS increases SRC enzymatic activity by decreasing Km and not affecting Vm. Physiologically, the SRC family have implications in cell growth and cancer.
PMID: 11007482

Step 7. G alpha (s) activates adenylate cyclase
Reaction: Gs:GTP + Adenylate cyclase (Mg2+ cofactor) -> Gs-activated adenylate cyclase
Location: plasma membrane
Catalyst: Gs:GTP, adenylate cyclase activator activity (active unit: GNAS)
G(s)-alpha:GTP binds to inactive adenylate cyclase, causing a conformational transition in adenylate cyclase exposing the catalytic site and activating it.
Where:
  Adenylate cyclase (Mg2+ cofactor) = complex of 2 Mg2+, Adenylate cyclase
  Adenylate cyclase = any of ADCY2, ADCY3, ADCY4, ADCY6, ADCY7, ADCY9, ADCY1, ADCY5, ADCY8
  Gs-activated adenylate cyclase = complex of Gs:GTP, Adenylate cyclase (Mg2+ cofactor)
PMID: 9417641, 12058044
Follows, from another pathway: Dissociation of the Prostacyclin receptor:Gs complex (in Prostacyclin signalling through prostacyclin receptor); Heterotrimeric G(s) complex dissociates (in Vasopressin regulates renal water homeostasis via Aquaporins); ADORA2B:Ade-Rib:GsGTP dissociates (in ADORA2B mediated anti-inflammatory cytokines production); Glucagon:GCGR mediates GTP-GDP exchange (in Glucagon signaling in metabolic regulation); ADM:CALCRL:RAMP2:G-alpha(s):GTP:G-beta:G-gamma dissociates (in High laminar flow shear stress activates signaling by PIEZO1 and PECAM1:CDH5:KDR in endothelial cells)
Leads to: step 8
Leads on, in another pathway, to: ATP => 3',5'-cyclic AMP + diphosphate (in Vasopressin regulates renal water homeostasis via Aquaporins)

Step 8. Adenylate cyclase converts ATP to 3',5'-cyclic AMP (cAMP) and pyrophosphate
Reaction: ATP -> cAMP + PPi
Location: cytosol
Catalyst: Gs-activated adenylate cyclase [plasma membrane], adenylate cyclase activity (EC 4.6.1.1)
Negative regulators: G-protein alpha (z):GTP:Adenylate cyclase [plasma membrane] | G-protein alpha (i):GTP:Adenylate cyclase [plasma membrane]
The activation of adenylyl (adenylate) cyclase (AC) results in the production of adenosine-3',5'-monophosphate i.e. cyclic AMP. Humans have 9 genes encoding membrane-associated AC and one encoding a soluble AC. Two of the classes of heterotrimeric G-proteins are named according to their effect on AC; G(s) stimulates all membrane-bound ACs (the s in G(s) denotes AC stimulatory); the G(i) class inhibits some AC isoforms, particularly 5 and 6. Beta-gamma subunits of heterotrimeric G-proteins can also regulate AC. Ca2+/Calmodulin activates some AC isoforms (1, 8 and 3) but is inhibitory to others (5 and 6).
Where:
  cAMP = 3',5'-cyclic AMP(1-)
  G-protein alpha (z):GTP:Adenylate cyclase = complex of Adenylate cyclase (Mg2+ cofactor), G-protein alpha (z):GTP
  G-protein alpha (z):GTP = complex of GTP, GNAZ
  G-protein alpha (i):GTP:Adenylate cyclase = complex of Adenylate cyclase (Mg2+ cofactor), G alpha (i): GTP
  G alpha (i): GTP = complex of GTP, G alpha (i)
  G alpha (i) = any of GNAI3, GNAI1, GNAI2, GNAT3
PMID: 13549488, 14993377
Follows, from another pathway: G alpha (z) inhibits adenylate cyclase (in G alpha (z) signalling events)
Leads to: step 10, step 9, step 12, step 11
Leads on, in another pathway, to: cAMP binds PKA tetramer (in CREB1 phosphorylation through the activation of Adenylate Cyclase)

Step 9. PDE3A hydrolyses cAMP to AMP
Reaction: cAMP + H2O -> AMP
Location: cytosol
Catalyst: PDE3A, 3',5'-cyclic-AMP phosphodiesterase activity (EC 3.1.4.53)
Cyclic nucleotide phosphodiesterases (PDEs) are a large family of enzymes that regulate signal transduction by the second messenger molecules cAMP and cGMP (Maurice 2005). PDEs are important as drug targets:PDE3A inhibition promotes cardiac muscle contraction, a strategy used in heart failure.
PMID: 15769620

Step 10. PDE3B hydrolyses cAMP to AMP
Reaction: cAMP + H2O -> AMP
Location: cytosol
Catalyst: PDE3B, 3',5'-cyclic-AMP phosphodiesterase activity (EC 3.1.4.53)
Cyclic nucleotide phosphodiesterases (PDEs) are a large family of enzymes that regulate signal transduction by the second messenger molecules cAMP and cGMP (Maurice 2005). PDEs are important as drug targets:PDE3B inhibition promotes cardiac muscle contraction, a strategy used in heart failure.
PMID: 15769620

Step 11. PDE4A hydrolyses cAMP to AMP
Reaction: cAMP + H2O -> AMP
Location: cytosol
Catalyst: PDE4A, 3',5'-cyclic-AMP phosphodiesterase activity (EC 3.1.4.53)
Cyclic nucleotide phosphodiesterases (PDEs) are a large family of enzymes that regulate signal transduction via mediating the degradation of the second messenger molecules cAMP and cGMP (Maurice 2005). The cAMP-specific PDE4A is highly expressed in cardiovascular tissues, smooth muscles, brain, keratinocytes and immune system cells, including T cells, monocytes, macrophages, neutrophils, dendritic cells and eosinophils. PDE4A inhibitors can effectively raise the intracellular level of cAMP, and help to modulate inflammatory and immune system responses (Maurice et al. 2014). PDE4A inhibition represents an effective therapeutic strategy in many inflammatory conditions, including asthma, chronic obstructive pulmonary disease (COPD), idiopathic pulmonary fibrosis, psoriasis, atopic dermatitis (AD), inflammatory bowel disease (IBD), rheumatic arthritis (RA), lupus and inflammation of the nervous system.
PMID: 15769620, 24687066

Step 12. cAMP degradation by Phosphodiesterases
Reaction: cAMP + H2O -> AMP
Location: cytosol
Catalyst: cAMP PDEs, 3',5'-cyclic-AMP phosphodiesterase activity (EC 3.1.4.53)
Cyclic nucleotide phosphodiesterases (PDEs) are a large family of enzymes that regulate signal transduction by the second messenger molecules cAMP and cGMP. Some PDEs are cAMP selective (PDE4, 7 and 8), some cGMP selective (PDE5, 6 and 9) while others can hydrolyse cAMP and cGMP (PDE1, 2, 3, 10 and 11). PDEs are important as drug targets: Sildenafil (Viagra) is an inhibitor of PDE5; Cilostazol (Pletal) inhibits PDE3, increasing the flexibility of erythrocytes.
Where:
  cAMP PDEs = any of Phosphodiesterases, dual (cAMP, cGMP) activity, Phosphodiesterases, cyclic AMP-selective
  Phosphodiesterases, dual (cAMP, cGMP) activity = any of PDE1A, PDE1B, PDE2A, PDE10A, PDE11A
  Phosphodiesterases, cyclic AMP-selective = any of PDE4A,C,D, PDE7, PDE8
  PDE4A,C,D = any of PDE4A, PDE4C, PDE4D
  PDE7 = any of PDE7A, PDE7B
  PDE8 = any of PDE8A, PDE8B
PMID: 15798894, 15769620

Step 13. G alpha (s) auto-inactivates by hydrolysing GTP to GDP
Reaction: Gs:GTP [plasma membrane] -> G alpha (s):GDP [plasma membrane] + Pi [cytosol]
Catalyst: Gs:GTP [plasma membrane], GTPase activity (EC 3.6.5.-)
When a ligand activates a G protein-coupled receptor, it induces a conformational change in the receptor (a change in shape) that allows the receptor to function as a guanine nucleotide exchange factor (GEF), stimulating the exchange of GDP for GTP on the G alpha subunit. In the traditional view of heterotrimeric protein activation, this exchange triggers the dissociation of the now active G alpha subunit from the beta:gamma dimer, initiating downstream signalling events. The G alpha subunit has intrinsic GTPase activity and will eventually hydrolyze the attached GTP to GDP, allowing reassociation with G beta:gamma. Additional GTPase-activating proteins (GAPs) stimulate the GTPase activity of G alpha, leading to more rapid termination of the transduced signal. In some cases the downstream effector may have GAP activity, helping to deactivate the pathway. This is the case for phospholipase C beta, which possesses GAP activity within its C-terminal region (Kleuss et al. 1994).
PMID: 7937899, 2491850
Follows, from another pathway: Dissociation of the Prostacyclin receptor:Gs complex (in Prostacyclin signalling through prostacyclin receptor)
Leads to: step 14

Step 14. Inactive G alpha (s) reassociates with G beta:gamma
Reaction: G alpha (s):GDP + G-protein beta-gamma complex -> Heterotrimeric G-protein Gs (inactive)
Location: plasma membrane
The classical model of G-protein signaling suggests that the G-protein dissociates upon GPCR activation. The active alpha subunit then participates in signaling, until its intrinsic GTPase activity degrades the bound GTP to GDP. The inactive G alpha (s):GDP complex has much higher affinity for the G beta:gamma complex and consequently reassociates into the inactive heterotrimeric G-protein.
PMID: 16923326, 14671004, 15951850
Follows, from another pathway: PDCL promotes formation of G-beta:G-gamma heterodimers (in Cooperation of PDCL (PhLP1) and TRiC/CCT in G-protein beta folding)

Step 15. GRKs bind ADRB2:Catecholamine
Reaction: GRK2, GRK3, GRK5, GRK6 + ADRB2:ADR,NAd -> ADRB2:Catecholamine:GRK
Location: plasma membrane
G protein-coupled receptor kinase 2 (ADRBK1, GRK2, beta-ARK), ADRBK2 (GRK3, beta-ARK2), GRK5 and GRK6 can phosphorylate activated beta-adrenergic receptors (Benovic et al. 1986a, Richardson et al. 1993, Menard et al. 1996, Violin et al. 2006). GRK2, GRK5 and GRK6 can bind to beta-2 adrenergic receptor (ADRB2) and subsequently phosphorylate them in the carboxy-terminal tail region (Premont et al. 1994, 1995, Violin et al. 2006). GRK2 and GRK6 are thought to be the predominant GRKs that mediate ADRB2 desensitization (Violin et al. 2006), phosphorylating distinct serine residues (Nobles et al. 2011).
GRK phosphorylation follwed by arrestin binding and internalization is the classical model for GPCR desensitization. Many GPCRs have been demonstrated to require phosphorylation before they can bind arrestin, but other receptors do not appear to require phosphorylation in order to bind arrestin (see refs included in Gurevich & Gurevich 2006). In these receptors, spatially close acidic amino acids are thought to provide sites that can bind the arrestin phosphate sensing region. In GPCRs that require phosphorylation, the region most commonly involved in arrestin binding is the C-terminus, but many GPCRs have phosphorylation sites in the 3rd cytoplasmic loop, while in some cases phosphorylation sites are found in the first (i1) or second (i2) cytoplasmic loops (Gurevich & Gurevich 2006).
Where:
  GRK2, GRK3, GRK5, GRK6 = any of GRK2, GRK3, GRK5, GRK6
  ADRB2:Catecholamine:GRK = complex of GRK2, GRK3, GRK5, GRK6, ADRB2:ADR,NAd
PMID: 8672451, 8120045, 2871555, 21868357, 16687412, 8514797, 16460808, 7781920
Follows, from another pathway: ADRB1 bind ADR,NAd (in Adrenoceptors)
Leads to: step 16

Step 16. ADRB2 in ADRB2:GRK complex is phosphorylated
Reaction: ADRB2:Catecholamine:GRK [plasma membrane] + ATP [cytosol] -> pS-ADRB2:Catecholamine:GRK [plasma membrane] + ADP [cytosol]
Catalyst: ADRB2:Catecholamine:GRK [plasma membrane], beta-adrenergic receptor kinase activity (active unit: GRK2, GRK3, GRK5, GRK6) (EC 2.7.11.15)
G protein-coupled receptor kinase 2 (ADRBK1, GRK2, beta-ARK), ADRBK2 (GRK3, beta-ARK2), GRK5 and GRK6 can phosphorylate activated beta-adrenergic receptors (Benovic et al. 1986a, Richardson et al. 1993, Menard et al. 1996, Violin et al. 2006). GRK2, GRK5 and GRK6 phosphorylate the beta-2 adrenergic receptor (ADRB2) in the carboxy-terminal tail region (Premont et al. 1994, 1995, Violin et al. 2006). GRK2 and GRK6 are thought to be the predominant GRKs that mediate ADRB2 desensitization (Violin et al. 2006), phosphorylating distinct serine residues (Nobles et al. 2011).
GRK phosphorylation follwed by arrestin binding and internalization is the classical model for GPCR desensitization. Many GPCRs have been demonstrated to require phosphorylation before they can bind arrestin, but other receptors do not appear to require phosphorylation in order to bind arrestin (see refs included in Gurevich & Gurevich 2006). In these receptors, spatially close acidic amino acids are thought to provide sites that can bind the arrestin phosphate sensing region. In GPCRs that require phosphorylation, the region most commonly involved in arrestin binding is the C-terminus, but many GPCRs have phosphorylation sites in the 3rd cytoplasmic loop, while in some cases phosphorylation sites are found in the first (i1) or second (i2) cytoplasmic loops (Gurevich & Gurevich 2006).
Where:
  pS-ADRB2:Catecholamine:GRK = complex of pS-ADRB2, GRK2, GRK3, GRK5, GRK6, ADR, NAd
  pS-ADRB2: with O-phospho-L-serine
PMID: 8672451, 8120045, 2871555, 21868357, 16687412, 8514797, 16460808, 7781920
Leads to: step 17

Step 17. ADRB2:GRK complex dissociates to Phosphorylated ADRB2
Reaction: pS-ADRB2:Catecholamine:GRK -> GRK2, GRK3, GRK5, GRK6 + pS-ADRB2:Catecholamine
Location: plasma membrane
G protein-coupled receptor kinase 2 (ADRBK1, GRK2, beta-ARK), ADRBK2 (GRK3, beta-ARK2), GRK5 and GRK6 can phosphorylate activated beta-adrenergic receptors (Benovic et al. 1986a, Richardson et al. 1993, Menard et al. 1996, Violin et al. 2006). GRK2, GRK5 and GRK6 can bind and phosphorylate the beta-2 adrenergic receptor (ADRB2) in the carboxy-terminal tail region (Premont et al. 1994, 1995, Violin et al. 2006). Following this, phosphorylated ADRB2 dissociates from the ADRB2:GRK complex. GRK2 and GRK6 are thought to be the predominant GRKs that mediate ADRB2 desensitization (Violin et al. 2006), phosphorylating distinct serine residues (Nobles et al. 2011).
GRK phosphorylation follwed by arrestin binding and internalization is the classical model for GPCR desensitization. Many GPCRs have been demonstrated to require phosphorylation before they can bind arrestin, but other receptors do not appear to require phosphorylation in order to bind arrestin (see refs included in Gurevich & Gurevich 2006). In these receptors, spatially close acidic amino acids are thought to provide sites that can bind the arrestin phosphate sensing region. In GPCRs that require phosphorylation, the region most commonly involved in arrestin binding is the C-terminus, but many GPCRs have phosphorylation sites in the 3rd cytoplasmic loop, while in some cases phosphorylation sites are found in the first (i1) or second (i2) cytoplasmic loops (Gurevich & Gurevich 2006).
Where:
  pS-ADRB2:Catecholamine = complex of pS-ADRB2, ADR, NAd
PMID: 8672451, 8120045, 2871555, 21868357, 16687412, 8514797, 16460808, 7781920
Leads to: step 18

Step 18. ADRB2:Catecholamine binds ARRB1, ARRB2
Reaction: pS-ADRB2:Catecholamine [plasma membrane] + ARRB [cytosol] -> pS-ADRB2:Catecholamine:ARRB1,ARRB2 [plasma membrane]
Two ubiquitously expressed forms of arrestin, arrestin-2 (ARRB1) and arrestin-3 (ARRB2), can bind and desensitize B2AR (Lohse et al. 1990, Attramadal et al. 1992, Sterne-Marr et al. 1993). Unlike visual arrestin, which has 10-fold greater affinity for phosphorylated rather than unphosphorylated rhodopsin, ARRB1 and ARRB2 show only a 2-fold difference in binding levels and are much less selective in their receptor preferences (Gurevich & Gurevich 2006). GRK-mediated receptor phosphorylation followed by arrestin binding and internalization is the classical model for GPCR desensitization. Many GPCRs have been demonstrated to require phosphorylation before they can bind arrestin, but other receptors do not appear to require phosphorylation in order to bind arrestin (see refs. included in Gurevich & Gurevich 2006). In these receptors, spatially close acidic amino acids are thought to provide sites that can bind the arrestin phosphate sensing region.
Where:
  ARRB = any of ARRB1, ARRB2
  pS-ADRB2:Catecholamine:ARRB1,ARRB2 = complex of pS-ADRB2:Catecholamine, ARRB
PMID: 2163110, 8340388, 16460808, 1517224

Step 19. PDE4A binds PDE4A inhibitors
Reaction: PDE4A inhibitors + PDE4A -> PDE4A:PDE4A inhibitors
Location: cytosol
The cAMP-specific PDE4A is highly expressed in cardiovascular tissues, smooth muscles, brain, keratinocytes and immune system cells, including T cells, monocytes, macrophages, neutrophils, dendritic cells and eosinophils. PDE4A inhibitors can effectively raise the intracellular level of cAMP, and help to modulate inflammatory and immune system responses. PDE4A inhibition represents an effective therapeutic strategy in many inflammatory conditions, including asthma, chronic obstructive pulmonary disease (COPD), idiopathic pulmonary fibrosis, psoriasis, atopic dermatitis (AD), inflammatory bowel disease (IBD), rheumatic arthritis (RA), lupus and inflammation of the nervous system.
The prototypical PDE4 inhibitor is rolipram, originally developed as an antidepressant but was discontinued due to a very narrow therapeutic window. It continues to be used in research as a well-characterized PDE4 inhibitor (Huang & Mancini 2006). Approved PDE4A inhibitors are used to in the treatment of psoriasis and psoriatic arthritis (apremilast and crisaborole) (Kragstrup et al. 2019, Nazarian & Weinberg 2009, Hashim et al. 2020) or in inflammatory lung conditions such as asthma and COPD (ibudilast, roflumilast, piclamilast) (Rolan et al. 2009, Huang et al. 2006, Boswell-Smith & Spina 2007, Hatzelmann et al. 2010, Liu et al. 2018, Beeh et al. 2004, de Visser et al. 2008). Cilomilast and CHF-6001 are novel PDE4A inhibitors in trails for the treatment of COPD (Rennard et al. 2008, Liu et al. 2018, Singh et al. 2019, Phillips 2020).
Pentoxifylline is a xanthine derivative used as a drug to treat muscle pain in people with peripheral artery disease (Salhiyyah et al. 2015). Its antiviral, anti-inflammatory and brochodilatory effects highlight this drug as a therapeutic treatment alternative for patients with Covid-19 by helping reduce the production of the inflammatory cytokines without deleterious effects on the immune system to delay viral clearance (Maldonado et al. 2020, Henry et al. 2020, Ghasemnejad-Berenji et al. 2020, Dalamaga et al. 2020). Apremilast is being tested for its potential to reduce life-threatening immune hyperactivation that can manifest in some serious COVID-19 patients (Silva et al. 2020). PDE4 inhibition may attenuate the cytokine storm in Covid-19, through the upstream inhibition of pro-inflammatory molecules, particularly TNF-alpha (Dalamaga et al. 2020).
Where:
  PDE4A inhibitors = any of pentoxifylline, apremilast, crisaborole, ibudilast, piclamilast, roflumilast, rolipram, cilomilast, CHF-6001
  pentoxifylline = pentoxifylline [Guide to Pharmacology:7095]
  apremilast = apremilast [Guide to Pharmacology:7372]
  crisaborole = crisaborole [Guide to Pharmacology:9151]
  ibudilast = ibudilast [Guide to Pharmacology:7399]
  piclamilast = Piclamilast [PubChem Compound:154575]
  roflumilast = roflumilast [Guide to Pharmacology:6962]
  rolipram = rolipram [Guide to Pharmacology:5260]
  cilomilast = cilomilast [Guide to Pharmacology:7407]
  CHF-6001 = CHF-6001 [PubChem Compound:70662473]
  PDE4A:PDE4A inhibitors = complex of PDE4A inhibitors, PDE4A
PMID: 17168849, 32540603, 29443750, 30833991, 26417854, 31399091, 31279028, 16313925, 18044684, 32226383, 32618402, 19876791, 29602314, 20381629, 19929708, 32497535, 19105585, 15765929, 32715661, 33049737

Step 20. PDE3A inhibitors bind PDE3A
Reaction: PDE3A inhibitors + PDE3A -> PDE3A inhibitors:PDE3A
Location: cytosol
PDE3A inhibitors are drugs which inhibits the action of the phosphodiesterase enzyme isoform 3A (PDE3A). They are used for the therapy of acute heart failure and cardiogenic shock. The cardiovascular bipyridines amrinone and milrinone are positive inotropic agents with vasodilator properties. PDE3A inhibitors, as their name suggests, blocks the breakdown of cAMP, increasing cytosolic calcium levels and leading to a positive inotropic effect: they increase the force of cardiac contraction. Amrinone, milrinone and enoximone are used clinically for short-term treatment of cardiac failure (el Allaf et al. 1984, Honerjäger 1989).
Milrinone (brand name Primacor) is a PDE3A inhibitor drug used in patients with heart failure (Hamada et al. 1999, DiBianco et al. 1989, Benotti et al. 1985). Studies in dogs indicate that by inhibiting PDE3A, milrinone and amrinone prevent cAMP degradation and thereby increase cAMP levels. This increases the activation of protein kinase A (PKA), an enzyme that phosphorylates components of the contractile machinery in muscle cells, including the heart (Alousi & Johnson 1986). Amrinone (INN, inamrinone), is a pyridine phosphodiesterase 3A (PDE3A) inhibitor drug that may improve the prognosis in patients with congestive heart failure (Hamada et al. 1999, Wilmshurst et al. 1984). It may also possess a vasodilatory effect (Ono et al. 1996, Wilmshurst et al. 1984). Enoximone is an imidazole PDE3A inhibitor (Dage et al. 1982) used in the treatment of congestive heart failure (Weber et al. 1986). Anagrelide is an oral imidazoquinazoline agent possessing anti-PDE3A activity and inhibits platelet aggregation in both humans and animals (Tefferi et al. 1997). Cilostazol is a quinolinone derivative acting as an antiplatelet agent with vasodilating properties (Schror 2002). It is used in the symptomatic treatment of intermittent claudication (pain in legs when walking but paid disappears on rest) in patients with peripheral ischaemia (Farkas et al. 2020). Ibudilast is an anti-inflammatory and neuroprotective oral agent used for the treatment of multiple sclerosis, asthma, and cerebrovascular disease (Yamazaki et al. 2011).
PDE activity may increase in a variety of tumours therfore PDE inhibitors may be potential targets for tumour cell growth inhibition and induction of apoptosis (Davari et al. 2014, Nazir et al. 2017, An et al. 2019).
Given that PDE inhibitors are used in the treatment of pathologies (eg thrombosis, inflammation, fibrosis) that can significantly overlap Covid-19 clinical symptoms, these drugs may be beneficial for the treatment of Covid-19 infection (Giorgi et al. 2020).
Where:
  PDE3A inhibitors = any of enoximone, inamrinone, milrinone, anagrelide, cilostazol, ibudilast
  enoximone = enoximone [Guide to Pharmacology:9063]
  inamrinone = inamrinone [Guide to Pharmacology:7202]
  milrinone = milrinone [Guide to Pharmacology:5225]
  anagrelide = anagrelide [Guide to Pharmacology:7114]
  cilostazol = cilostazol [Guide to Pharmacology:7148]
  PDE3A inhibitors:PDE3A = complex of PDE3A inhibitors, PDE3A
PMID: 12180353, 2646536, 29107068, 8675527, 32727145, 6733734, 4050707, 2553411, 2417744, 9263355, 25277835, 6177949, 6085243, 31598394, 2956397, 31983287, 21036126, 10478810

Participating genes (sub-pathways included) (157): ADCY1, ADCY2, ADCY3, ADCY4, ADCY5, ADCY6, ADCY7, ADCY8, ADCY9, ADCYAP1, ADCYAP1R1, ADM, ADM2, ADORA2A, ADORA2B, ADRB1, ADRB2, ADRB3, ARRB1, ARRB2, AVP, AVPR2, CALCA, CALCB, CALCR, CALCRL, CGA, CRH, CRHR1, CRHR2, CYSLTR2, DRD1, DRD5, FSHB, FSHR, GCG, GCGR, GHRH, GHRHR, GIP, GIPR, GLP1R, GLP2R, GNAI1, GNAI2, GNAI3, GNAS, GNAT3, GNAZ, GNB1, GNB2, GNB3, GNB4, GNB5, GNG10, GNG11, GNG12, GNG13, GNG2, GNG3, GNG4, GNG5, GNG7, GNG8, GNGT1, GNGT2, GPBAR1, GPER1, GPHA2, GPHB5, GPR15, GPR150, GPR176, GPR20, GPR25, GPR27, GPR32, GPR39, GPR45, GPR83, GPR84, GRK2, GRK3, GRK5, GRK6, HRH2, HTR4, HTR6, HTR7, IAPP, INSL3, ITGA5, ITGB1, LHB, LHCGR, MC1R, MC2R, MC3R, MC4R, MC5R, NPS, NPSR1, P2RY11, PDE10A, PDE11A, PDE1A, PDE1B, PDE2A, PDE3A, PDE3B, PDE4A, PDE4C, PDE4D, PDE7A, PDE7B, PDE8A, PDE8B, POMC, PRKACA, PRKACB, PRKACG, PRKAR1A, PRKAR1B, PRKAR2A, PRKAR2B, PTGDR, PTGER2, PTGER4, PTGIR, PTH, PTH1R, PTH2, PTH2R, PTHLH, RAMP1, RAMP2, RAMP3, RLN2, RLN3, RXFP1, RXFP2, SCT, SCTR, SHC1, SRC, TAAR1, TAAR2, TAAR3P, TAAR5, TAAR6, TAAR8, TAAR9, TSHB, TSHR, VIP, VIPR1, VIPR2